Pathway figure: Natural Products in the progression of ROP
Paper: Natural Products in the Treatment of Retinopathy of Prematurity: Exploring Therapeutic Potentials. Jong-Ik Heo, et al. Int J Mol Sci. 2024 Aug;25(15). PMC11313229, F3
Automatic matches of the figure's words to Homo sapiens gene names (unchecked): ANGPT1, ANGPT2, ANGPT4, AREG, BDNF, CSF1, EFNA1, EFNA2, EFNA3, EFNA4, EFNA5, EGF, EREG, FGF1, FGF10, FGF16, FGF17, FGF18, FGF19, FGF2, FGF20, FGF21, FGF22, FGF23, FGF3, FGF4, FGF5, FGF6, FGF7, FGF8, FGF9, FLT3LG, HGF, IGF1, IGF2, INS, KITLG, NGF, NTF3, NTF4, PDGFA, PDGFB, PDGFC, PDGFD, PGF, TGFA, VEGFA, VEGFB, VEGFC, VEGFD, PDGFRB, PDGFRA, KDR, ADORA2A, AGTR2, PGR-AS1, PTPN6, STAT3, EPHB2, MAPK1, MAPK3, NR0B1, AKT1, AKT2, AKT3, ANPEP, MMP2, MMP9, IGBP1

Caption: Mechanisms of Natural Products in the progression of ROP. The Regulatory mechanisms of natural compounds discussed in this article are demonstrated at the cellular level. Natural compounds act as inhibitors of angiogenesis by regulating angiogenesis-related receptors or engaging various signaling pathways. Activation is indicated by pointed arrows, while inhibition is represented by T-bars. Abbreviations: AHX, 2-Azahypoxanthine; AKBA, acetyl-11-keto-b-boswellic acid; A2AR, adenosine A2A receptor; APN, adiponectin; AKT, protein kinase B; AT2R, angiotensin II receptor; ERK, extracellular signal-regulated kinase; HIF1α, hypoxia-inducible factor 1α; MMP, matrix metalloproteinase; PDGFR-β, platelet-derived growth factor β; PI3K, phosphatidylinositol 3-kinase; SHP-1, Src homology region 2 domain-containing phosphatase 1; STAT3, signal transducer and activator of transcription 3 VEGFR2, vascular endothelial growth factor receptor 2
